NF1 (neurofibromin 1)
Signalling relations curated in SPIKE. Organism: Homo sapiens.

Member of: RASGAPs (family)
Upstream: SPI1 regulates (effect not stated) NF1 by transcription regulation [Huang 2007, PMID 17200120]
Downstream: NF1 activates (+) the regulation of GDP-Ras by GTP-Ras, acting on HRAS [Nasir-ud-Din 2009, PMID 19718661]
Interacts with: SUMO1 (IP) [PMID 17036045]; SDC2 (Y2H) [PMID 17145710]